# Eif4b (eukaryotic translation initiation factor 4B)

Organism: Mus musculus
Source: PhosphoSitePlus regulatory sites

Modified sites with a known effect (2):
- S406 phosphorylation: RPRERHPsWRSEETQ | process: translation, altered | PMID 18836482
- S422 phosphorylation: RERSRTGsESSQTGA | process: translation, altered | PMID 18836482

Protein type: RNA-binding; Translation; Translation initiation
UniProt: Q8BGD9
